Melphalan
Homo sapiens, Comparative Toxicogenomics Database, MeSH D008558

Melphalan results in decreased expression of mRNA:
- ABHD17C, ABRAXAS1, ACVR1C, AHRR, ANKAR, ANKRD28, ANKRD34A, AR, ARHGAP12, ARHGAP18, ARHGAP20, ARHGAP24, ARHGAP42, ATP1A1-AS1, ATP2B1, BICC1, BNC2, BTBD8, CABLES1, CC2D2A, CCDC110, CCDC171, CDC14B, CDC42EP3, CFAP206, CIITA, CNKSR3, CPNE8, CREB5, CXCL12, CYRIA, DENND4C, DLG3, DST, EBF1, EEPD1, EFNA5, EMX2, ENOX1, EPHA5, EXOC6, FAM110B, FAM90A1, FAT4, FGD4, FGD6, FGF5, FIGN, FMN2, FOXP2, FRMD4A, FRMD4B, FRY, GAB1, GAREM1, GAS1, GCNT1, GLI3, GRK5, HECW2, HGF, HMGA2, IFT70B, IKBKE, IKZF2, IL16, IL7, IRF2, JADE2, JAK2, JAKMIP3, KALRN, KBTBD3, KITLG, KLF12, LRIG3, LURAP1, LYST, MBOAT1, MEOX2, MITF, MLLT3, MMS22L, MRTFB, MTA3, MTCL1, MYO1B, NEAT1, NFIA, NHS, NRG2, NRP1, NUAK1, OSBPL10, PAG1, PDLIM5, PHF21A, PHF3, PHLDB2, PIK3R1, PIK3R3, PLCL2, PLEKHA2, PLEKHA5, POFUT3, PPM1H, PPP2R2B, PPP2R5A, PRUNE2, PSD3, PTPRG, PXK, RAD54B, RADX, RARB, REV3L, RGL1, RGMB, RIPOR2, RNF128, RNF144B, ROR1, RSPO2, RUNX1T1, SCN8A, SEMA6D, SGMS1, SHANK2, SHROOM3, SLC14A1, SMAD3, SNTB1, SNX29, SOCS5, SPATA17, SPATA7, SPRED1, SRGAP2, STAC, STAMBPL1, TACC2, TBC1D12, TBL1XR1, TET1, THSD4, TIGD2, TLR4, TMEM131L, TMEM200A, TMEM26 (PMID 22363485)
- TNFRSF19, TNRC6B, TOX, TP63, TRERF1, USP53, YPEL2, ZBTB20, ZFHX4, ZNF214, ZNF277, ZNF438, ZNF521, ZNF618, ZSWIM5 (PMID 22363485)

Melphalan results in increased expression of mRNA:
- ABT1, ACKR3, AMMECR1L, ANKRD10, ARID5A, ATG16L1, B3GNT2, B3GNT5, BCL2A1, BICDL2, BTG2, CCL20, CCNJ, CITED4, CUL3, CYP27B1, DBF4, DOCK9-DT, DUSP2, EAF1, EFNA2, FABP5, FOSB, GRIN2C, CYCSP39, HOXD1, IER3, IL12A, IL1B, KLHL42, LINC00312, MEX3A, MEX3B, MFSD2A, MIR17HG, NEBL, NKRF, NOP56, NR4A3, PHLDA1, PLK3, PPIF, PTGS2, RASD1, RASL10A, RASL11B, RBM24, RGS16, RGS2, RPL27A, RRAD, SERPINB2, SGK1, SIK1, SLC19A2, SNHG15, SNORA70, SNORD14E, SNORD22, SPTY2D1, TEX30, TFPI2, TLNRD1, TMEM88, TRIB1, TRMT10C, TUFT1, TWNK, UBAP1L, USP36, UTP25, YOD1, YRDC, ZC3H12A (PMID 22363485)
- TNF (PMID 16025434)

Melphalan results in increased expression of protein:
- EDN1, NPPB, TNNI3 (PMID 18548196)
- BAK1 (PMID 22285227)
- GLB1 (PMID 33491125)
- ICAM1 (PMID 16025434)

Melphalan results in increased phosphorylation of protein:
- CHEK1, CHEK2 (PMID 26208482)
- SMAD2 (PMID 22363485)

Melphalan results in decreased activity of protein:
- ALAD, CAT (PMID 19162187)

Melphalan results in decreased expression of protein:
- BCL2 (PMID 22285227)
- CXCL12 (PMID 22363485)

Melphalan results in increased activity of protein:
- CASP3 (PMID 16951922)

Melphalan affects the phosphorylation of protein:
- CHUK (PMID 19934314)

Melphalan affects the activity of protein:
- TP53 (PMID 35435491)

Interactions in context:
- ABCC1 protein affects the export of Melphalan analog (PMID 11115505)
- Melphalan results in increased expression of and results in decreased localization of BAX protein (PMID 22285227)
- [Melphalan co-treated with Thiotepa co-treated with Cyclophosphamide] results in decreased expression of BCHE protein (PMID 4672170)
- BIRC5 protein affects the susceptibility to Melphalan (PMID 16373717)
- Nocodazole affects the reaction [BIRC5 protein affects the susceptibility to Melphalan] (PMID 16373717)
- Paclitaxel affects the reaction [BIRC5 protein affects the susceptibility to Melphalan] (PMID 16373717)
- Melphalan results in increased cleavage of and results in increased activity of CASP9 protein (PMID 22285227)
- [Melphalan co-treated with Prednisolone] results in decreased expression of CD34 protein (PMID 10618687)
- CDA protein results in decreased susceptibility to Melphalan (PMID 10830723)
- Melphalan inhibits the reaction [Tetrachlorodibenzodioxin results in increased activity of CYP1A1 protein] (PMID 18493746)
- Melphalan inhibits the reaction [Tetrachlorodibenzodioxin results in increased activity of CYP1A2 protein] (PMID 18493746)
- FANCC protein results in increased susceptibility to Melphalan (PMID 16243825)
- FANCG protein results in increased susceptibility to Melphalan (PMID 16243825)
- GSTM1 protein results in decreased susceptibility to Melphalan (PMID 20067466)
- GSTP1 gene SNP results in increased susceptibility to [Carmustine co-treated with Doxorubicin co-treated with Cyclophosphamide co-treated with Melphalan] (PMID 12791655)
- Melphalan inhibits the reaction [GSTP1 protein results in increased metabolism of 1-chloro-2,4-dinitrobenzene-glutathione conjugate] (PMID 23769903)
- [N-(oxo-5,6-dihydrophenanthridin-2-yl)-N,N-dimethylacetamide hydrochloride inhibits the reaction [Melphalan results in decreased susceptibility to Melphalan]] which results in increased expression of H2AX protein modified form (PMID 25351371)
- Melphalan results in increased phosphorylation of and results in increased activity of MAPK1 protein (PMID 16025434)
- Melphalan results in increased phosphorylation of and results in increased activity of MAPK3 protein (PMID 16025434)
- MGST2 protein results in decreased susceptibility to Melphalan (PMID 15779864)
- 4-(5-benzo(1,3)dioxol-5-yl-4-pyridin-2-yl-1H-imidazol-2-yl)benzamide inhibits the reaction [Melphalan results in increased phosphorylation of SMAD2 protein] (PMID 22363485)
- [Arsenic Trioxide results in increased expression of VDAC1 protein] which results in increased susceptibility to Melphalan (PMID 22285227)

Effects on cell and tissue processes:
- Melphalan results in increased activation of cysteine-type endopeptidase activity involved in apoptotic process by cytochrome c, in Cell Line, Tumor (PMID 22285227)
- Melphalan promotes the reaction [azaspirane results in increased apoptotic process], in Blood, Cell Line, Tumor (PMID 15705788)
- Melphalan promotes the reaction [azaspirane results in increased apoptotic process], in Cells (PMID 15705788)
- [Zoledronic Acid co-treated with Melphalan] results in increased apoptotic process, in Myeloid Cells, Cell Line, Tumor (PMID 16917207)
- Melphalan results in decreased cell cycle, in Plasma Cells, Cell Line, Tumor (PMID 1806033)
- [Dexamethasone co-treated with Melphalan] results in increased cell death, in Plasma Cells, Cell Line, Tumor (PMID 1806033)
- Melphalan results in increased cell death, in Brain, Cell Line, Tumor (PMID 24193513)
- [Dexamethasone co-treated with Melphalan] results in decreased cell population proliferation, in Plasma Cells, Cell Line, Tumor (PMID 1806033)
- Melphalan promotes the reaction [teriflunomide results in decreased cell population proliferation], in Plasma Cells, Cell Line, Tumor (PMID 19174558)
- Melphalan results in decreased cell population proliferation, in Plasma Cells, Cell Line, Tumor (PMID 1806033)
- Melphalan results in decreased cell population proliferation, in Colon, Cell Line, Tumor (PMID 31054283)
- Melphalan results in decreased cell population proliferation, in Lymphocytes, Cell Line (PMID 25821186)
- sialorphin promotes the reaction [Melphalan results in decreased cell population proliferation], in Colon, Cell Line, Tumor (PMID 31054283)
- Thiorphan promotes the reaction [Melphalan results in decreased cell population proliferation], in Colon, Cell Line, Tumor (PMID 31054283)
- Melphalan results in increased cellular senescence, in Bone Marrow, Mesenchymal Stem Cells (PMID 33491125)
- [Melphalan results in increased cellular senescence] which results in increased expression of GLB1 protein, in Bone Marrow, Mesenchymal Stem Cells (PMID 33491125)
- Melphalan affects chromosome segregation, in Lymphocytes, Cell Line (PMID 25821186)
- Melphalan results in increased DNA alkylation, in Brain, Cell Line, Tumor (PMID 24193513)
- Melphalan results in increased DNA modification, in Cell-Free System (PMID 33617879)
- [[Melphalan results in decreased response to antineoplastic agent] which results in decreased susceptibility to N-(oxo-5,6-dihydrophenanthridin-2-yl)-N,N-dimethylacetamide hydrochloride] which results in decreased negative regulation of cell population proliferation, in Myeloid Progenitor Cells, Cell Line, Tumor (PMID 25351371)
- Melphalan results in increased negative regulation of cell population proliferation, in Myeloid Progenitor Cells, Cell Line, Tumor (PMID 25995744)
- [N-(oxo-5,6-dihydrophenanthridin-2-yl)-N,N-dimethylacetamide hydrochloride inhibits the reaction [Melphalan results in decreased susceptibility to Melphalan]] which results in increased negative regulation of cell population proliferation, in Myeloid Progenitor Cells, Cell Line, Tumor (PMID 25351371)
- Melphalan results in increased negative regulation of mitotic cell cycle, in Myeloid Progenitor Cells, Cell Line, Tumor (PMID 25995744)
- N-(oxo-5,6-dihydrophenanthridin-2-yl)-N,N-dimethylacetamide hydrochloride promotes the reaction [Melphalan results in increased negative regulation of mitotic cell cycle], in Myeloid Progenitor Cells, Cell Line, Tumor (PMID 25995744)
- [[Melphalan results in decreased response to antineoplastic agent] which results in decreased susceptibility to Melphalan] which results in decreased positive regulation of apoptotic process, in Myeloid Progenitor Cells, Cell Line, Tumor (PMID 25351371)
- Melphalan results in increased positive regulation of apoptotic process, in Myeloid Progenitor Cells, Cell Line, Tumor (PMID 24928009, 25995744)
- [N-(oxo-5,6-dihydrophenanthridin-2-yl)-N,N-dimethylacetamide hydrochloride inhibits the reaction [Melphalan results in decreased susceptibility to Melphalan]] which results in increased positive regulation of apoptotic process, in Myeloid Progenitor Cells, Cell Line, Tumor (PMID 25351371)
- N-(oxo-5,6-dihydrophenanthridin-2-yl)-N,N-dimethylacetamide hydrochloride promotes the reaction [Melphalan results in increased positive regulation of apoptotic process], in Myeloid Progenitor Cells, Cell Line, Tumor (PMID 24928009, 25995744)
- Melphalan results in increased positive regulation of centrosome duplication, in Lymphocytes, Cell Line (PMID 25821186)
- BAX protein promotes the reaction [Melphalan results in increased positive regulation of mitochondrial membrane permeability involved in apoptotic process], in Cell Line, Tumor (PMID 22285227)
- BCL2 protein inhibits the reaction [Melphalan results in increased positive regulation of mitochondrial membrane permeability involved in apoptotic process], in Cell Line, Tumor (PMID 22285227)
- Melphalan results in increased positive regulation of mitochondrial membrane permeability involved in apoptotic process, in Cell Line, Tumor (PMID 22285227)
- VDAC1 protein promotes the reaction [Melphalan results in increased positive regulation of mitochondrial membrane permeability involved in apoptotic process], in Cell Line, Tumor (PMID 22285227)
- Melphalan results in increased programmed DNA elimination by chromosome breakage, in Lymphocytes, Cell Line (PMID 25821186)
- Melphalan results in decreased response to antineoplastic agent, in Myeloid Progenitor Cells, Cell Line, Tumor (PMID 25351371)
- [Melphalan results in decreased response to antineoplastic agent] which results in decreased susceptibility to Cisplatin, in Myeloid Progenitor Cells, Cell Line, Tumor (PMID 25351371)
- [Melphalan results in decreased response to antineoplastic agent] which results in decreased susceptibility to Cyclophosphamide, in Myeloid Progenitor Cells, Cell Line, Tumor (PMID 25351371)
- [Melphalan results in decreased response to antineoplastic agent] which results in decreased susceptibility to Cytarabine, in Myeloid Progenitor Cells, Cell Line, Tumor (PMID 25351371)
- [Melphalan results in decreased response to antineoplastic agent] which results in decreased susceptibility to Doxorubicin, in Myeloid Progenitor Cells, Cell Line, Tumor (PMID 25351371)
- [Melphalan results in decreased response to antineoplastic agent] which results in decreased susceptibility to Etoposide, in Myeloid Progenitor Cells, Cell Line, Tumor (PMID 25351371)
- [Melphalan results in decreased response to antineoplastic agent] which results in decreased susceptibility to Melphalan, in Myeloid Progenitor Cells, Cell Line, Tumor (PMID 25351371)
- [Melphalan results in decreased response to antineoplastic agent] which results in decreased susceptibility to N-(oxo-5,6-dihydrophenanthridin-2-yl)-N,N-dimethylacetamide hydrochloride, in Myeloid Progenitor Cells, Cell Line, Tumor (PMID 25351371)
- [Melphalan results in decreased response to antineoplastic agent] which results in decreased susceptibility to Vincristine, in Myeloid Progenitor Cells, Cell Line, Tumor (PMID 25351371)
- [N-(oxo-5,6-dihydrophenanthridin-2-yl)-N,N-dimethylacetamide hydrochloride results in increased response to antineoplastic agent] which results in increased susceptibility to Melphalan, in Myeloid Progenitor Cells, Cell Line, Tumor (PMID 24928009)
